sema4d (ZFIN:ZDB-GENE-130618-1)
Organism: Danio rerio
Type: Gene Ontology causal activity model

Annotated activities:
- sema4d acts causally upstream of or within axon regeneration [PMID 28347780]
- sema4d acts causally upstream of or within response to mechanical stimulus [PMID 23632157]
- sema4d acts causally upstream of or within brain development [PMID 23466355]